# Germacrone
KEGG compound C16966

[Properties]
* Formula: C15H22O
* Exact mass: 218.1671
* Mol weight: 218.33

[Cross-references]
* CAS: 6902-91-6
* PubChem: 96023452
* ChEBI: 80830
* KNApSAcK: C00011728
* NIKKAJI: J14.582C
